MNXR124077: tryptophan dehydrogenase

Reaction: NAD(P) + L-tryptophan + H2O = NAD(P)H + indole-3-pyruvate + NH4(+)
Not balanced or not checked.
Compounds:
- NAD(P) (MNXM137; metacycM:NAD-P-OR-NOP), C21H25N7O14P2*, charge -1, SMILES [*]O[C@@H]1[C@H](O)[C@@H](COP(=O)([O-])OP(=O)([O-])OC[C@H]2O[C@@H]([N+]3=CC=CC(C(N)=O)=C3)[C@H](O)[C@@H]2O)O[C@H]1N1C=NC2=C(N)N=CN=C21
- L-tryptophan (MNXM741553; chebi:57912), C11H12N2O2, charge 0, SMILES [NH3+][C@@H](CC1=CNC2=C1C=CC=C2)C(=O)[O-]
- H2O (WATER; mnx:WATER), H2O, charge 0, SMILES [H]O[H]
- NAD(P)H (MNXM162231; metacycM:NADH-P-OR-NOP), C21H26N7O14P2*, charge -2, SMILES [*]O[C@@H]1[C@H](O)[C@@H](COP(=O)([O-])OP(=O)([O-])OC[C@H]2O[C@@H](N3C=CCC(C(N)=O)=C3)[C@H](O)[C@@H]2O)O[C@H]1N1C=NC2=C1N=CN=C2N
- indole-3-pyruvate (MNXM315; chebi:17640), C11H8NO3, charge -1, SMILES O=C([O-])C(=O)CC1=CNC2=C1C=CC=C2
- NH4(+) (MNXM729302; chebi:28938), H4N, charge 1, SMILES [H][N+]([H])([H])[H]
EC numbers: 1.4.1.19 (tryptophan dehydrogenase)

The same reaction in each source database:
- MetaCyc TRYPTOPHAN-DEHYDROGENASE-RXN: L-tryptophan + H2O + NAD(P)+ = (indol-3-yl)pyruvate + ammonium + NAD(P)H + H+
- ModelSEED rxn27396 (tryptophan dehydrogenase; L-Trp-dehydrogenase; L-tryptophan dehydrogenase; L-tryptophan:NAD(P)+ oxidoreductase (deaminating); NAD(P)+-L-tryptophan dehydrogenase; TDH; TRYPTOPHAN-DEHYDROGENASE-RXN.c): H2O + L-Tryptophan + NAD-P-OR-NOP = NH3 + H+ + Indolepyruvate + NADH-P-OR-NOP
- ModelSEED rxn44428: H2O + L-Tryptophan + NAD-P-OR-NOP = H+ + Indolepyruvate + NH4+ + NADH-P-OR-NOP
